Cetuximab mechanism of action and summary of how RAC1 and RAC1B could contribute to the known mechanisms of cetuximab resistance in CRC
The Roles of RAC1 and RAC1B in Colorectal Cancer and Their Potential Contribution to Cetuximab Resistance. Claudia C. Wahoski, et al. Cancers (Basel). 2024 Jul;16(13). PMC11240352, F4

Cetuximab mechanism of action and summary of how RAC1 and RAC1B could contribute to the known mechanisms of cetuximab resistance in CRC. Treatment with cetuximab prevents the activation of EGFR kinase domains, preventing receptor phosphorylation and activation of downstream signaling cascades. Cetuximab also promotes the internalization and degradation of the receptor, and together, these mechanisms lead to cell-cycle arrest and apoptosis. Alternatively, RAC1 and RAC1B can contribute to known cetuximab resistance mechanisms through activation by other RTKs, and by perpetuating downstream EGFR signaling pathways, promoting receptor recycling to the membrane following internalization and promoting the epithelial-to-mesenchymal transition. Figure created with Biorender.com

Automatic matches of the figure's words to Homo sapiens gene names (unchecked): EGFR, RAC1, IGF1R, MMP3, CDH1, PAK1
